3-deoxy-D-manno-octulosonate biosynthesis in Rickettsia bellii (strain OSU 85-389)

Class: Carbohydrate biosynthesis

Sub-pathway: 3-deoxy-D-manno-octulosonate from D-ribulose 5-phosphate
Step 2 of 3: 2-dehydro-3-deoxyphosphooctonate aldolase, gene kdsA (A1I_00825), UniProt A8GUR8, EC 2.5.1.55
  D-arabinose 5-phosphate + phosphoenolpyruvate + H2O = 3-deoxy-alpha-D-manno-2-octulosonate-8-phosphate + phosphate [RHEA:14053]
  Location: Cytoplasm
  Evidence for the pathway: by sequence model
